Diazepam
Rattus norvegicus, Comparative Toxicogenomics Database, MeSH D003975

Diazepam results in increased expression of mRNA:
- Gabbr1, Gabra4, Gabra6, Gabrb3, Gabrd, Gabrq, Slc6a11, Slc6a12 (PMID 15802192)
- Gabrb1 (PMID 11804615)
- Nos2 (PMID 12429386)

Diazepam results in decreased expression of mRNA:
- Gabra1, Gabrb2, Gabrg2 (PMID 11804615)
- Gabra3, Gad1, Gad2 (PMID 15802192)

Diazepam results in increased activity of protein:
- Gabra1, Gabra2, Gabra3, Gabra5, Gabrg2 (PMID 15613639)

Diazepam affects the expression of mRNA:
- Bdnf, Ccn3, Cort (PMID 31324950)
- Nefh (PMID 22954530)

Diazepam results in increased expression of protein:
- Cyp2b1, Cyp2b2 (PMID 16684660)
- Bdnf (PMID 17442489)

Diazepam results in decreased activity of protein:
- Cat (PMID 27111380)

Diazepam deficiency results in increased expression of mRNA:
- Gabra4 (PMID 11804615)

Diazepam results in increased oxidation of mRNA:
- Slc1a3 (PMID 18506841)

Interactions in context:
- [asoxime chloride co-treated with Atropine co-treated with Diazepam] affects the reaction [Soman affects the expression of BAX mRNA] (PMID 21971501)
- [Diazepam co-treated with Pentobarbital] promotes the reaction [Pilocarpine results in increased expression of BDNF mRNA] (PMID 11259499)
- Diazepam inhibits the reaction [Lithium results in increased expression of BDNF mRNA] (PMID 9073163)
- Diazepam inhibits the reaction [Pilocarpine results in increased expression of BDNF mRNA] (PMID 9073163)
- [Pilocarpine co-treated with Diazepam co-treated with Pentobarbital] results in increased expression of BDNF protein (PMID 11259499)
- Simvastatin inhibits the reaction [Diazepam results in decreased activity of CAT protein] (PMID 27111380)
- [asoxime chloride co-treated with Atropine co-treated with Diazepam] affects the reaction [Soman affects the phosphorylation of CREB1 protein] (PMID 21971501)
- CYP2C19 protein affects the metabolism of Diazepam (PMID 15801540)
- [asoxime chloride co-treated with Atropine co-treated with Diazepam] affects the reaction [Soman results in increased expression of FOS protein] (PMID 21971501)
- Diazepam inhibits the reaction [Hexachlorocyclohexane results in increased expression of FOS mRNA] (PMID 1710164)
- Diazepam inhibits the reaction [Hexachlorocyclohexane results in increased expression of FOS protein] (PMID 1710164)
- Diazepam inhibits the reaction [Kainic Acid results in increased expression of FOS protein] (PMID 8417141)
- Diazepam inhibits the reaction [Pilocarpine results in increased expression of FOS mRNA] (PMID 7984056)
- Diazepam promotes the reaction [Ethanol deficiency results in decreased expression of GABRA1 mRNA] (PMID 14684873)
- Diazepam inhibits the reaction [Ethanol deficiency results in increased expression of GABRA2 mRNA] (PMID 14684873)
- Diazepam inhibits the reaction [Ethanol deficiency results in increased expression of GABRA3 mRNA] (PMID 14684873)
- Diazepam inhibits the reaction [Ethanol deficiency results in increased expression of GABRA4 mRNA] (PMID 14684873)
- Diazepam inhibits the reaction [Ethanol deficiency results in increased expression of GABRA4 protein] (PMID 14684873)
- Diazepam affects the reaction [Ethanol deficiency results in decreased expression of GABRG2 mRNA] (PMID 14684873)
- GABRG2 protein affects the susceptibility to Diazepam (PMID 7748319)
- [Pilocarpine co-treated with Diazepam] results in increased expression of HCN1 mRNA (PMID 12890777)
- [asoxime chloride co-treated with Atropine co-treated with Diazepam] affects the reaction [Soman affects the phosphorylation of JUN protein] (PMID 21971501)
- Diazepam inhibits the reaction [Kainic Acid results in increased expression of JUN protein] (PMID 8417141)
- Diazepam inhibits the reaction [Pilocarpine results in increased expression of JUN mRNA] (PMID 7984056)
- Diazepam inhibits the reaction [Pilocarpine results in increased expression of JUNB mRNA] (PMID 7984056)
- [asoxime chloride co-treated with Atropine co-treated with Diazepam] affects the reaction [Soman results in increased phosphorylation of MAPK1 protein] (PMID 21971501)
- [asoxime chloride co-treated with Atropine co-treated with Diazepam] affects the reaction [Soman results in increased phosphorylation of MAPK14 protein] (PMID 21971501)
- [asoxime chloride co-treated with Atropine co-treated with Diazepam] affects the reaction [Soman results in increased phosphorylation of MAPK3 protein] (PMID 21971501)
- [asoxime chloride co-treated with Atropine co-treated with Diazepam] affects the reaction [Soman results in increased phosphorylation of MAPK8 protein] (PMID 21971501)
- Diazepam inhibits the reaction [Hexachlorocyclohexane results in increased activity of ODC1 protein] (PMID 1710164)
- Diazepam inhibits the reaction [Hexachlorocyclohexane results in increased expression of ODC1 mRNA] (PMID 1710164)
- Diazepam inhibits the reaction [Kainic Acid results in increased expression of PDYN mRNA] (PMID 8417141)
- Diazepam inhibits the reaction [Kainic Acid results in increased expression of PENK mRNA] (PMID 8417141)
- [asoxime chloride co-treated with Atropine co-treated with Diazepam] affects the reaction [Soman affects the phosphorylation of RELA protein] (PMID 21971501)
- TAC1 protein modified form results in decreased susceptibility to Diazepam (PMID 20600432)
- [Atropine co-treated with Obidoxime Chloride co-treated with Diazepam] inhibits the reaction [Dichlorvos results in increased expression of TAT protein] (PMID 7761789)
- Diazepam inhibits the reaction [TRH protein modified form binds to TRHR protein] (PMID 2845442)

Effects on cell and tissue processes:
- Diazepam inhibits the reaction [tremortin results in increased cell death], in Cerebellum, Neurons, Cells, Cultured (PMID 23313729)
- Diazepam affects chemical synaptic transmission, in Dentate Gyrus (PMID 12694808)
- Diazepam results in decreased glutathione peroxidase activity, in Brain, Cerebellum (PMID 27111380)
- Diazepam results in increased glutathione peroxidase activity, in Brain, Hippocampus (PMID 27111380)
- Simvastatin inhibits the reaction [Diazepam results in decreased glutathione peroxidase activity], in Brain, Cerebellum (PMID 27111380)
- Simvastatin inhibits the reaction [Diazepam results in increased glutathione peroxidase activity], in Brain, Hippocampus (PMID 27111380)
- Diazepam results in increased inhibitory postsynaptic potential, in Amygdala (PMID 14654092)
- Diazepam results in increased inhibitory postsynaptic potential, in Amygdala, Neurons (PMID 19589347)
- oxytocin, tri-Gly- promotes the reaction [Diazepam results in increased inhibitory postsynaptic potential], in Amygdala, Neurons (PMID 19589347)
- Diazepam results in increased lipid catabolic process, in Brain, Cerebellum (PMID 27111380)
- Diazepam results in increased lipid catabolic process, in Brain, Hippocampus (PMID 27111380)
- Diazepam results in increased lipid catabolic process, in Brain, Cerebral Cortex (PMID 27111380)
- Simvastatin inhibits the reaction [Diazepam results in increased lipid catabolic process], in Brain, Cerebellum (PMID 27111380)
- Simvastatin inhibits the reaction [Diazepam results in increased lipid catabolic process], in Brain, Hippocampus (PMID 27111380)
- Simvastatin inhibits the reaction [Diazepam results in increased lipid catabolic process], in Brain, Cerebral Cortex (PMID 27111380)
- Diazepam results in decreased locomotion involved in locomotory behavior (PMID 28559105)
- [propylparaben co-treated with Diazepam] inhibits the reaction [Pilocarpine results in increased positive regulation of glutamate secretion], in Hippocampus (PMID 28174044)
- [propylparaben co-treated with Diazepam] inhibits the reaction [Pilocarpine results in increased positive regulation of neuronal action potential], in Hippocampus (PMID 28174044)
- [propylparaben co-treated with Diazepam] inhibits the reaction [Pilocarpine results in increased positive regulation of neuron death], in Dentate Gyrus (PMID 28174044)
- [propylparaben co-treated with Diazepam] inhibits the reaction [Pilocarpine results in increased positive regulation of neuron death], in CA1 Region, Hippocampal (PMID 28174044)
- [propylparaben co-treated with Diazepam] inhibits the reaction [Pilocarpine results in increased positive regulation of neuron death], in CA3 Region, Hippocampal (PMID 28174044)
- Diazepam results in increased protein oxidation, in Brain, Cerebellum (PMID 27111380)
- Diazepam results in increased protein oxidation, in Brain, Cerebral Cortex (PMID 27111380)
- Simvastatin inhibits the reaction [Diazepam results in increased protein oxidation], in Brain, Cerebellum (PMID 27111380)
- Simvastatin inhibits the reaction [Diazepam results in increased protein oxidation], in Brain, Cerebral Cortex (PMID 27111380)
- Diazepam affects regulation of blood pressure, in Cardiovascular System (PMID 3775101)
- Diazepam affects regulation of heart rate, in Cardiovascular System (PMID 3775101)
- Diazepam affects regulation of nervous system process, in Brain (PMID 11027839)
- [Memantine results in increased response to xenobiotic stimulus] results in increased susceptibility to [Atropine co-treated with asoxime chloride co-treated with Diazepam], in Body Regions (PMID 30682440)
- Diazepam promotes the reaction [Tramadol results in increased sleep] (PMID 27641627)
- Diazepam results in decreased superoxide dismutase activity, in Brain, Cerebellum (PMID 27111380)
- Diazepam results in decreased superoxide dismutase activity, in Brain, Hippocampus (PMID 27111380)
- Diazepam results in decreased superoxide dismutase activity, in Brain, Cerebral Cortex (PMID 27111380)
- Simvastatin inhibits the reaction [Diazepam results in decreased superoxide dismutase activity], in Brain, Cerebellum (PMID 27111380)
- Simvastatin inhibits the reaction [Diazepam results in decreased superoxide dismutase activity], in Brain, Hippocampus (PMID 27111380)
- Simvastatin inhibits the reaction [Diazepam results in decreased superoxide dismutase activity], in Brain, Cerebral Cortex (PMID 27111380)
- Diazepam affects xenobiotic catabolic process, in Plasma (PMID 27641627)
- [Diazepam affects xenobiotic catabolic process] which results in increased abundance of O-demethyltramadol, in Plasma (PMID 27641627)
- [Diazepam affects xenobiotic catabolic process] which results in increased abundance of O,N-didesmethyltramadol, in Plasma (PMID 27641627)
